HypR regulon
Pseudoalteromonas tunicata D2, RegPrecise 3

Biological process: Proline and 4-hydrohyproline utilization
Effector: Proline; 4-hydroxyproline
Regulator family: GntR/Others
Regulator locus tag: PTD2_14412
Regulog: HypR - Alteromonadales
Regulator type: Transcription factor
Regulation mode: activator (repressor)
Size: 9 genes in 6 operons
Method: comparative genomics reconstruction; positions are relative to the first gene's start codon

Regulated operons:
- ypdF. Site: ATTGTATGCAAT at -69 (score 5). Genes: ypdF (PTD2_06274): Aminopeptidase YpdF (MP-, MA-, MS-, AP-, NP- specific).
- hypD-hypE-hypH-hypR. Site: ATTGCATACAAT at -65 (score 5). Genes: hypD (PTD2_14397): 1-pyrroline-4-hydroxy-2-carboxylate deaminase (EC 3.5.4.22) # predicted; hypE (PTD2_14402): Proline racemase /4-hydroxyproline epimerase (EC 5.1.1.8); hypH (PTD2_14407): Ketoglutarate semialdehyde dehydrogenase (EC 1.2.1.26) # hydroxy-L-proline-inducible; hypR (PTD2_14412): Predicted regulator for proline and hydrohyproline utilization, GntR family.
- omp, COG1629 (CirA). Site: ATTGTATACAAT at -54 (score 5.3). Genes: omp, COG1629 (CirA) (PTD2_02396): TonB-dependent receptor, collagen-binding surface protein.
- colA2. Sites: ATTGTATACATT at -179 (score 4.9); AATGTAAACAAT at -132 (score 4.2). Genes: colA2 (PTD2_04421): Microbial collagenase, secreted (EC 3.4.24.3).
- hypO. Site: ATTGTATGCAAT at 6 (score 5). Genes: hypO (PTD2_14392): D-amino acid dehydrogenase (EC 1.4.99.1) family protein in hydroxy-L-proline catabolic cluster.
- prdP. Sites: ATGTTATACAGT at -144 (score 3.7); ATTGTATAATTT at -128 (score 4); ATTGCATACAAT at -24 (score 5). Genes: prdP (PTD2_03171): Proline dipeptidase.
